Text mining of the figure suggests these Homo sapiens genes: CXCL8, IRF6, MAP2K7, MAP2K1, MAP2K2, EPHB2, MAPK1, MAPK3, PRRT2, PRKCA, PRKCB, PRKCD, PRKCE, PRKCG, PRKCH, PRKCI, PRKCQ, PRKCZ, PRKD3, MPO, CYBB, SPINK5, PADI4, C5, C5AR1, H1-0, H1-1, H1-2, H1-3, H1-4, H1-5, H1-6, H1-7, H1-8, H1-10, H2AB1, H2AJ, H2AZ2, H2AX, MACROH2A1, MACROH2A2, H2AZ1, H2AC1, H2AC6, H2AC7, H2AC12, H2AC14, H2AC21, H2AC20, H2AC25, H2BC1, H2BC3, H2BC5, H2BC9, H2BC11, H2BC12, H2BC13, H2BC14, H2BC15, H2BC17, H2BC18, H2BC19P, H2BC20P, H2BC21, H2BC26, H2BC12L, H2BW2, H2BW1, H3-4, H3-5, H4C7

Caption: NETs formation pathways. Generally speaking, Neutrophil extracellular traps (NETs) form via two pathways depending on the stimuli. The first involves neutrophil death termed as NETosis. Activated neutrophils in response to PMA, LPS and IL-8 induces NADPH Oxidase (Nox2)-mediated production of reactive oxygen species (ROS). ROS then triggers the downstream signalling cascade for chromatin decondensation, including neutrophil elastase (NE) and myeloperoxidase (MPO), which translocate into the nucleus and cooperate for chromatin decondensation. ROS also activates protein-arginine deiminase type 4 (PAD4), which hypercitrullinates histones, contributes to chromatin decondensation. Decondensed chromatin are then released into the cytoplasm, mixing with granule proteins and forming NETs. Finally, the plasma membrane permeabilizes, allowing for NETs expulsion while the neutrophil dies. The second pathway is non-lytic NETs formation that occurs in response to calcium ionophores or Staphylococcus aureus in the absence of cell lysis. Similar to the budding of extracellular vesicles, this process involves the release of nuclear DNA or mitochondrial DNA (mtDNA) bound vesicles into the extracellular space where they are ruptured, leaving the neutrophil alive without nuclear or loss of mtDNA
Paper: Neutrophil Extracellular Traps: A New Player in Cancer Metastasis and Therapeutic Target. Dakai Yang, et al. J Exp Clin Cancer Res. 2021;40:233. PMC8283906, F1
Pathway figure: Neutrophil Extracellular Traps: A New Player in Cancer Metastasis and Therapeutic Target
